One subsystem of iCstrKCNa01FB23 (BioModels MODEL2304270005), a genome-scale metabolic model of Corynebacterium striatum: 11 reactions and 12 genes.

- ATP + 5-Phospho-alpha-D-ribose 1-diphosphate + 6 H+ => Diphosphate + 1-(5-Phosphoribosyl)-ATP in the cytosol. ATP phosphoribosyltransferase (EC 2.4.2.17), encoded by WP_086891402.
- H2O + 1-(5-Phosphoribosyl)-ATP => 7 H+ + Diphosphate + 1-(5-Phosphoribosyl)-AMP in the cytosol. Phosphoribosyl-ATP pyrophosphatase (EC 3.6.1.31), encoded by WP_086891403.
- H2O + 1-(5-Phosphoribosyl)-AMP => 1-(5-Phosphoribosyl)-5-[(5-phosphoribosylamino)methylideneamino]imidazole-4-carboxamide in the cytosol. Phosphoribosyl-AMP cyclohydrolase (EC 3.5.4.19), encoded by WP_086891106.
- 1-(5-Phosphoribosyl)-5-[(5-phosphoribosylamino)methylideneamino]imidazole-4-carboxamide <=> 5-[(5-phospho-1-deoxyribulos-1-ylamino)methylideneamino]-1-(5-phosphoribosyl)imidazole-4-carboxamide in the cytosol. 1-(5-phosphoribosyl)-5-[(5-phosphoribosylamino)methylideneamino)imidazole-4-carboxamide isomerase (EC 5.3.1.16), encoded by WP_086891103.
- L-Glutamine + 5-[(5-phospho-1-deoxyribulos-1-ylamino)methylideneamino]-1-(5-phosphoribosyl)imidazole-4-carboxamide => 5-Amino-1-(5-Phospho-D-ribosyl)imidazole-4-carboxamide + D-erythro-1-(Imidazol-4-yl)glycerol 3-phosphate + L-Glutamate + H+ in the cytosol. Imidazole-glycerol-3-phosphate synthase (EC 4.1.3.-), encoded by WP_086891105.
- D-erythro-1-(Imidazol-4-yl)glycerol 3-phosphate => H2O + 3-(Imidazol-4-yl)-2-oxopropyl phosphate in the cytosol. Imidazoleglycerol-phosphate dehydratase (EC 4.2.1.19), encoded by WP_086891101.
- L-Glutamate + 3-(Imidazol-4-yl)-2-oxopropyl phosphate => 2-Oxoglutarate + L-Histidinol phosphate in the cytosol. Histidinol-phosphate transaminase (EC 2.6.1.9), encoded by WP_086890340 or WP_086891100.
- H2O + L-Histidinol phosphate => L-Histidinol + Phosphate in the cytosol. Histidinol-phosphatase (EC 3.1.3.15), encoded by WP_086891810.
- H2O + Urocanate => 4-Imidazolone-5-propanoate in the cytosol. Urocanase (EC 4.2.1.49), encoded by WP_049151786.
- H2O + 4-Imidazolone-5-propanoate => N-Formimidoyl-L-glutamate in the cytosol. Imidazolonepropionase (EC 3.5.2.7), encoded by WP_086891602.
- H2O + N-Formimidoyl-L-glutamate => L-Glutamate + Formamide in the cytosol. Formimidoylglutamase (EC 3.5.3.8), encoded by WP_086891606.

Subsystem: Histidine metabolism